Organism: Saccharomyces cerevisiae S288C
EC: 4.1.1.21

Reactions catalysed
Tetrahydrofolic acid + 5'-Phosphoribosyl-N-formylglycinamide => 10-Formyltetrahydrofolate + Glycineamideribotide
5'-phosphoribosyl-a-N-formylglycineamidine + Tetrahydrofolic acid => Water + Glycineamideribotide + 5,10-Methenyltetrahydrofolic acid
N1-(5-phospho-β-D-ribosyl)glycinamide + Adenosine triphosphate + Formic acid => 5'-Phosphoribosyl-N-formylglycinamide + Adenosine diphosphate + Phosphate + Hydrogen Ion

Enzyme or complex: phosphoribosylglycinamide formyltransferase 2 (Phosphoribosylaminoimidazole carboxylase, ADE2, UniProt P21264)